Isopentenyl diphosphate biosynthesis via DXP pathway in Mycolicibacterium vanbaalenii (strain DSM 7251 / JCM 13017 / BCRC 16820 / KCTC 9966 / NRRL B-24157 / PYR-1) (Mycobacterium vanbaalenii)

Class: Isoprenoid biosynthesis

Sub-pathway: isopentenyl diphosphate from 1-deoxy-D-xylulose 5-phosphate
Step 3 of 6: 4-diphosphocytidyl-2-C-methyl-D-erythritol kinase, gene ispE (Mvan_4799), UniProt A1TEH2, EC 2.7.1.148
  4-CDP-2-C-methyl-D-erythritol + ATP = 4-CDP-2-C-methyl-D-erythritol 2-phosphate + ADP + H(+) [RHEA:18437]
  Evidence for the pathway: by sequence model
Step 4 of 6: 2-C-methyl-D-erythritol 2,4-cyclodiphosphate synthase, gene ispF (Mvan_5339), UniProt A1TG10, EC 4.6.1.12
  4-CDP-2-C-methyl-D-erythritol 2-phosphate = 2-C-methyl-D-erythritol 2,4-cyclic diphosphate + CMP [RHEA:23864]
  Cofactors: a divalent metal cation
  Evidence for the pathway: by sequence model
Step 6 of 6: 4-hydroxy-3-methylbut-2-enyl diphosphate reductase, gene ispH (Mvan_4631), UniProt A1TE06, EC 1.17.7.4
  isopentenyl diphosphate + 2 oxidized [2Fe-2S]-[ferredoxin] + H2O = (2E)-4-hydroxy-3-methylbut-2-enyl diphosphate + 2 reduced [2Fe-2S]-[ferredoxin] + 2 H(+) [RHEA:24488]
  dimethylallyl diphosphate + 2 oxidized [2Fe-2S]-[ferredoxin] + H2O = (2E)-4-hydroxy-3-methylbut-2-enyl diphosphate + 2 reduced [2Fe-2S]-[ferredoxin] + 2 H(+) [RHEA:24825]
  Cofactors: [4Fe-4S] cluster
  Evidence for the pathway: by sequence model
